# Abexinostat (USAN)
KEGG drug D10060

[Properties]
* Formula: C21H23N3O5
* Exact mass: 397.1638
* Mol weight: 397.42

[Efficacy]
* Antineoplastic, Histone deacetylase inhibitor

[Pathways of the targets]
* Cell cycle (hsa04110)
* Notch signaling pathway (hsa04330)
* Pathways in cancer (hsa05200)

[Class]
* Antineoplastic
* DG03133  Histone deacetylase inhibitor

[Classification]
* Drug groups > Antineoplastic > DG03133  Histone deacetylase inhibitor > DG01402  Abexinostat
* Target-based classification of drugs > Enzymes > Hydrolases (EC3) > Histone deacetylase > HDAC

[Comment]
* Chemical structure group: DG01402

[Cross-references]
* CAS: 783355-60-2
* PubChem: 135626780
* LigandBox: D10060
